Relations of Homo sapiens peroxynitrite in Recon X, through Pathway Commons
Pathway Commons derived these pairs by rule from the database's reactions. Any PMIDs belong to those reactions, and may not test the pair.

peroxynitrite is produced from nitrosoperoxycarbonate(1-) [PMID 9425126].
peroxynitrite is used to produce nitrosoperoxycarbonate(1-) [PMID 8806753, 9425126].
peroxynitrite reacts with carbon dioxide [PMID 8806753, 9425126].